szy-1 (WB:WBGene00077729)
GO-CAM causal activity model. Organism: Caenorhabditis elegans.

Annotated activities:
- WBGene00077729 acts causally upstream of or within centrosome duplication [genetic interaction: PMID 17446307]
- WBGene00077729 acts causally upstream of or within embryo development ending in birth or egg hatching [mutant phenotype: PMID 17446307]
- WBGene00077729 acts causally upstream of or within meiotic chromosome segregation [mutant phenotype: PMID 17446307]
- WBGene00077729 acts causally upstream of or within centrosome cycle [mutant phenotype: PMID 17446307]
- WBGene00077729 acts causally upstream of or within nematode larval development [mutant phenotype: PMID 17446307]
- WBGene00077729 acts causally upstream of or within cell division [mutant phenotype: PMID 17446307]